UDP-N-acetyl-alpha-D-glucosamine biosynthesis in Geotalea daltonii (strain DSM 22248 / JCM 15807 / FRC-32) (Geobacter daltonii)

Class: Nucleotide-sugar biosynthesis

Sub-pathway: N-acetyl-alpha-D-glucosamine 1-phosphate from alpha-D-glucosamine 6-phosphate (route II)
Step 2 of 2: Bifunctional protein GlmU, gene glmU (Geob_3683), UniProt B9M701, EC 2.7.7.23, 2.3.1.157
  alpha-D-glucosamine 1-phosphate + acetyl-CoA = N-acetyl-alpha-D-glucosamine 1-phosphate + CoA + H(+) [RHEA:13725]
  N-acetyl-alpha-D-glucosamine 1-phosphate + UTP + H(+) = UDP-N-acetyl-alpha-D-glucosamine + diphosphate [RHEA:13509]
  Cofactors: Mg(2+)
  Location: Cytoplasm
  Function: Catalyzes the last two sequential reactions in the de novo biosynthetic pathway for UDP-N-acetylglucosamine (UDP-GlcNAc). The C-terminal domain catalyzes the transfer of acetyl group from acetyl coenzyme A to glucosamine-1-phosphate (GlcN-1-P) to produce N-acetylglucosamine-1-phosphate (GlcNAc-1-P), which is converted into UDP-GlcNAc by the transfer of uridine 5-monophosphate (from uridine 5-triphosphate), a reaction catalyzed by the N-terminal domain.
  Evidence for the pathway: by sequence model

Sub-pathway: UDP-N-acetyl-alpha-D-glucosamine from N-acetyl-alpha-D-glucosamine 1-phosphate
Step 1 of 1: Bifunctional protein GlmU, gene glmU (Geob_3683), UniProt B9M701, EC 2.7.7.23, 2.3.1.157
  alpha-D-glucosamine 1-phosphate + acetyl-CoA = N-acetyl-alpha-D-glucosamine 1-phosphate + CoA + H(+) [RHEA:13725]
  N-acetyl-alpha-D-glucosamine 1-phosphate + UTP + H(+) = UDP-N-acetyl-alpha-D-glucosamine + diphosphate [RHEA:13509]
  Cofactors: Mg(2+)
  Location: Cytoplasm
  Evidence for the pathway: by sequence model
